Kinetic measurements of one enzymatic reaction
Bos taurus: L-iditol 2-dehydrogenase (EC 1.1.1.14), SORD (Q58D31). Source: Sorbitol dehydrogenase from bovine lens: purification and properties (PMID 9143345).
  forward direction; tissue lens; rate law Michaelis-Menten; pH 8, 37 °C; Km(Ribitol) 0.067 ± 0.003 M, kcat/Km(Ribitol) 330 M^-1 s^-1, concentration(NAD+) 0.00024 M, kcat 22 ± 0.6 s^-1
  reverse direction; tissue lens; rate law Michaelis-Menten; pH 7.4, 37 °C; concentration(NADH) 0.00024 M, kcat/Km(D-Ribulose) 760 M^-1 s^-1, Km(D-Ribulose) 0.26 ± 0.007 M, kcat 198 ± 5 s^-1
Oryctolagus cuniculus: L-iditol 2-dehydrogenase (EC 1.1.1.14). Source: Effects of elevated glucose concentrations on the metabolism of the aortic wall (PMID 4640951).
  forward direction; tissue aorta; pH 9.6, 30 °C; concentration(NAD+) 0.003 M, Km(Ribitol) 0.01 M
Ovis aries: L-iditol 2-dehydrogenase (EC 1.1.1.14), SORD (P07846). Source: Polyol dehydrogenases. 4. Crystallization of the L-iditol dehydrogenase of sheep liver (PMID 13914358).
  forward direction; tissue liver; rate law Michaelis-Menten; pH 9.6, 20 °C; concentration(Ribitol) 0 to 0.05 M, Km(Ribitol) 0.0018 M, Vmax 0.0001917 katal g^-1, concentration(NAD+) 0.0005 M
Ovis aries: L-iditol 2-dehydrogenase (EC 1.1.1.14), SORD (P07846). Source: A comparison of selected physical properties of hepatic sorbitol dehydrogenases [L-iditol: NAD oxidoreductases] from four mammalian species (PMID 318236).
  forward direction; tissue liver; pH 8.6, 25 °C; concentration(Ribitol) 0 to 0.05 M, Km(Ribitol) 0.023 M, concentration(NAD+) 0.00089 M
  forward direction; tissue liver; activated by NaCl; pH 8.6, 25 °C; concentration(NaCl) 0.6 M, concentration(NAD+) 0.00089 M, Km(Ribitol) 0.0168 M, concentration(Ribitol) 0 to 0.05 M

Reaction: NAD+ + Ribitol <-> NADH + H+ + D-Ribulose (SABIO-RK)